NCK2: innate immunity interactions
Curated in InnateDB. Organism: Homo sapiens.

- AXL physically interacts with NCK2 (physical interaction). two hybrid, PMID 12470648
- NCK2 interacts with IGHA1 (physical association). peptide array, PMID 23913047
- Phosphorylation of NCK2 by SRPK2 (phosphorylation reaction; SRPK2 as enzyme, NCK2 as enzyme target). protein kinase assay, PMID 23602568
- Phosphorylation of NCK2 by SRPK1 (phosphorylation reaction; SRPK1 as enzyme, NCK2 as enzyme target). protein kinase assay, PMID 23602568